# stt-3, Protein STT-3 (Caenorhabditis elegans)

Lipid-related gene in the LIPID MAPS Proteome Database (LMP007967). Gene ID 175886. UniProt P46975.

Synonyms: CELE_T12A2.2
Alternate names: Protein STT-3
EC Number: 2.4.99.18
Catalytic Activity: Dolichyl diphosphooligosaccharide + [protein]- L-asparagine = dolichyl diphosphate + a glycoprotein with the oligosaccharide chain attached by N-beta-D-glycosyl linkage to a protein L-asparagine.
Function: Involved in protein glycosylation. Either required for the assembly of the oligosaccharyl transferase (OTase) complex or required in substoichiometric amounts for OTase activity (By similarity). {ECO:0000250}.
Pathway: Protein modification; protein glycosylation.
Similarity: Belongs to the STT3 family. {ECO:0000305}.
Subcellular Location: Endoplasmic reticulum membrane {ECO:0000250}; Multi-pass membrane protein {ECO:0000250}.
Subunit: Component of the oligosaccharyltransferase (OST) complex. {ECO:0000250}.
KEGG pathways: Metabolic pathways; N-Glycan biosynthesis; Protein processing in endoplasmic reticulum
GO function: oligosaccharyl transferase activity (IEA)
GO process: protein glycosylation (IEA)
GO component: endoplasmic reticulum (IEA); integral component of membrane (IEA)
Domains: Oligosaccharyl transferase, STT3 subunit